MITOL regulates both RIG-I-like receptor (RLR) pathway and Toll-like receptor (TLR) pathway; (B) Relativity between MITOL and cell death signaling in cancer cells
Overview of Mitochondrial E3 Ubiquitin Ligase MITOL/MARCH5 from Molecular Mechanisms to Diseases. Isshin Shiiba, et al. Int J Mol Sci. 2020 Jun;21(11):3781. PMC7312067, F1

(A) MITOL regulates both RIG-I-like receptor (RLR) pathway and Toll-like receptor (TLR) pathway; (B) Relativity between MITOL and cell death signaling in cancer cells.

Possible Homo sapiens genes, matched automatically to the figure's text: IRAK1, MYD88, TANK, MAVS
